Organism: Escherichia coli (strain K12)

Sub-pathway: D-xylulose 5-phosphate from L-ascorbate
Step 1 of 4: Probable L-ascorbate-6-phosphate lactonase UlaG, gene ulaG (b4192), UniProt P39300, EC 3.1.1.-
  L-ascorbate 6-phosphate + H2O = 3-dehydro-L-gulonate 6-phosphate [RHEA:28803]
  Cofactors: a divalent metal cation
  Location: Cytoplasm
Step 2 of 4: 3-keto-L-gulonate-6-phosphate decarboxylase UlaD, gene ulaD (b4196), UniProt P39304, EC 4.1.1.85
  3-dehydro-L-gulonate 6-phosphate + H(+) => L-xylulose 5-phosphate + CO2 [RHEA:14353] PMID:11741871
  Cofactors: Mg(2+)
Step 3 of 4: L-ribulose-5-phosphate 3-epimerase UlaE, gene ulaE (b4197), UniProt P39305, EC 5.1.3.22
  L-ribulose 5-phosphate = L-xylulose 5-phosphate [RHEA:18497]
  Evidence for the pathway: by sequence model
Step 4 of 4: L-ribulose-5-phosphate 4-epimerase UlaF, gene ulaF (b4198), UniProt P39306, EC 5.1.3.4
  L-ribulose 5-phosphate = D-xylulose 5-phosphate [RHEA:22368] PMID:11741871
  Cofactors: Zn(2+)
  Evidence for the pathway: experimental (PMID:11741871)

Pathway: L-ascorbate degradation (cofactor degradation) in Escherichia coli (strain K12).
